Left side:
- aldosterone (inside): CHEBI:27584; formula C21H28O5, charge 0; SMILES C[C@]12CCC(=O)C=C1CC[C@@H]1[C@@H]2[C@@H](O)C[C@]2(C=O)[C@@H](C(=O)CO)CC[C@@H]12
- ATP [ATP(4−)]: CHEBI:30616; formula C10H12N5O13P3, charge -4; SMILES Nc1ncnc2c1ncn2[C@@H]1O[C@H](COP(=O)([O-])OP(=O)([O-])OP(=O)([O-])[O-])[C@@H](O)[C@H]1O
- H2O [water]: CHEBI:15377; formula H2O, charge 0; SMILES O
Right side:
- aldosterone (outside): CHEBI:27584; formula C21H28O5, charge 0; SMILES C[C@]12CCC(=O)C=C1CC[C@@H]1[C@@H]2[C@@H](O)C[C@]2(C=O)[C@@H](C(=O)CO)CC[C@@H]12
- ADP [ADP(3−)]: CHEBI:456216; formula C10H12N5O10P2, charge -3; SMILES Nc1ncnc2c1ncn2[C@@H]1O[C@H](COP(=O)([O-])OP(=O)([O-])[O-])[C@@H](O)[C@H]1O
- phosphate [hydrogenphosphate]: CHEBI:43474; formula HO4P, charge -2; SMILES O=P([O-])([O-])O
- H(+) [hydron]: CHEBI:15378; formula H, charge 1; SMILES [H+]
Reaction SMILES (left to right): [H][C@@]12CC[C@]([H])(C(=O)CO)[C@@]1(C=O)C[C@H](O)[C@@]1([H])[C@@]2([H])CCC2=CC(=O)CC[C@@]21C.NC1=NC=NC2=C1N=CN2[C@@H]1O[C@H](COP(=O)([O-])OP(=O)([O-])OP(=O)([O-])[O-])[C@@H](O)[C@H]1O.[H]O[H]>>[H][C@@]12CC[C@]([H])(C(=O)CO)[C@@]1(C=O)C[C@H](O)[C@@]1([H])[C@@]2([H])CCC2=CC(=O)CC[C@@]21C.NC1=NC=NC2=C1N=CN2[C@@H]1O[C@H](COP(=O)([O-])OP(=O)([O-])[O-])[C@@H](O)[C@H]1O.O=P([O-])([O-])O.[H+]
Status: approved, transport across a membrane, chemically balanced.

Literature: PMID:10837354, PMID:1360010

These participants make up RHEA:86983: aldosterone(in) + ATP + H2O = aldosterone(out) + ADP + phosphate + H(+)
